Compound: Piperitenone
KEGG compound C01951

## Properties
* Formula: C10H14O
* Exact mass: 150.1045
* Mol weight: 150.22

## Reactions
* Isopiperitenone <=> Piperitenone (R03782, EC 5.3.3.11)

## Classification
* Lipids > PR  Prenol lipids > PR01 Isoprenoids > PR0102 C10 isoprenoids (monoterpenes) > PR010209 Menthane monoterpenoids
* Phytochemical compounds > Terpenoids > Monoterpenoids (C10) > Cyclic monoterpenes

## Cross-references
* CAS: 491-09-8
* PubChem: 5054
* LIPIDMAPS: LMPR0102090056
* KNApSAcK: C00010889
* NIKKAJI: J6.050J
